4-Acetamido-4'-isothiocyanatostilbene-2,2'-disulfonic Acid
Mus musculus, Comparative Toxicogenomics Database, MeSH D012856

4-Acetamido-4'-isothiocyanatostilbene-2,2'-disulfonic Acid results in decreased activity of protein:
- Panx1 (PMID 19023039)

Effects on cell and tissue processes:
- 4-Acetamido-4'-isothiocyanatostilbene-2,2'-disulfonic Acid inhibits the reaction [Tetradecanoylphorbol Acetate results in increased regulation of cell morphogenesis involved in phenotypic switching], in Microglia, Cell Line, Transformed (PMID 15781058)
- 4-Acetamido-4'-isothiocyanatostilbene-2,2'-disulfonic Acid inhibits the reaction [Colchicine results in decreased regulation of cell size], in Macrophages, Cell Line (PMID 6270161)
